Drug: Lenercept (USAN/INN)
KEGG drug D04690

Properties
- Formula: C1993H3112N562O624S34
- Exact mass: 45989.9562
- Mol weight: 46019.6354

Efficacy
- Anti-inflammatory, Immunomodulator, TNF inhibitor

Targets
- TNF (TNFA, TNFSF2)
- LTA (TNFB, TNFSF1)
- LTB (TNFC, TNFSF3)

Pathways of the targets
- Cytokine-cytokine receptor interaction (hsa04060)
- NF-kappa B signaling pathway (hsa04064)
- TNF signaling pathway (hsa04668)

Interactions
- Drug interaction

Class
- Anti-inflammatory
- DG01985  Disease modifying anti-rheumatic drug (DMARD)
- DG01936  TNF inhibitor

Classification
- Drug groups > Anti-inflammatory > DG01985  Disease modifying anti-rheumatic drug (DMARD) > DG01936  TNF inhibitor
- Target-based classification of drugs > Cytokines and receptors > Cytokines > Tumor necrosis factors > TNF (TNFA, TNFSF2)
- Target-based classification of drugs > Cytokines and receptors > Cytokines > Tumor necrosis factors > LTA (TNFB, TNFSF1)
- Target-based classification of drugs > Cytokines and receptors > Cytokines > Tumor necrosis factors > LTB (TNFC, TNFSF3)

Comment
- recombinant humanised fusion protein of TNF-R1 and IgG1 heave chain

Cross-references
- CAS: 156679-34-4
- PubChem: 47206524
